Pathway: phospholipid metabolism
Organism: Rhizobium etli (strain CIAT 652)

Class: Lipid metabolism

Member: Glycerol-3-phosphate acyltransferase, gene plsY (RHECIAT_CH0001713), UniProt B3PW35, EC 2.3.1.275
  an acyl phosphate + sn-glycerol 3-phosphate = a 1-acyl-sn-glycero-3-phosphate + phosphate [RHEA:34075]
  Location: Cell inner membrane; Multi-pass membrane protein
  Evidence for the pathway: by sequence model
